Reaction class: C5x-C6a:N1x+*-*+O6a:C1x+O5x-C1b+O6a; N1x-N1b:C5x+*-*+P1b:C2y-C2c
KEGG reaction class RC01854 (atom-type changes at the reaction centre, the different atoms and the matched atoms)

[Substrate-product pairs]
* Creatinine / Phosphocreatine

[Reactions]
* Phosphocreatine <=> Creatinine + Orthophosphate (R07420)

[Pathways]
* Arginine and proline metabolism (rn00330)
* Metabolic pathways (rn01100)
